Riboflavin biosynthesis in Methanobrevibacter smithii (strain ATCC 35061 / DSM 861 / OCM 144 / PS)

Class: Cofactor biosynthesis

Member: 2-amino-5-formylamino-6-ribosylaminopyrimidin-4(3H)-one 5'-monophosphate deformylase, gene arfB (Msm_0184), UniProt A5UJL1, EC 3.5.1.102
  2-amino-5-formylamino-6-(5-phospho-D-ribosylamino)pyrimidin-4(3H)-one + H2O = 2,5-diamino-6-(1-D-ribosylamino)pyrimidin-4(3H)-one 5'-phosphate + formate + H(+) [RHEA:27282]
  Cofactors: Fe(2+), Zn(2+)
  Evidence for the pathway: by sequence model

Sub-pathway: riboflavin from 2-hydroxy-3-oxobutyl phosphate and 5-amino-6-(D-ribitylamino)uracil
Step 1 of 2: 6,7-dimethyl-8-ribityllumazine synthase, gene ribH (Msm_1296), UniProt A5UMS3, EC 2.5.1.78
  (2S)-2-hydroxy-3-oxobutyl phosphate + 5-amino-6-(D-ribitylamino)uracil = 6,7-dimethyl-8-(1-D-ribityl)lumazine + phosphate + 2 H2O + H(+) [RHEA:26152]
  Function: Catalyzes the formation of 6,7-dimethyl-8-ribityllumazine by condensation of 5-amino-6-(D-ribitylamino)uracil with 3,4-dihydroxy-2-butanone 4-phosphate. This is the penultimate step in the biosynthesis of riboflavin.
  Evidence for the pathway: by sequence model
